Possible Homo sapiens genes, matched automatically to the figure's text: PTEN, CCND1, ATG2B, FOXD3, CTNNB1, DNMT3B, DNMT1, CDK4

Caption: Curcumin mediates miRNA regulation in PC. Curcumin treatment modulates several PC pathways by up- or down-regulating the miRNAs associated with several cell pathways. It induces miR-143 expression via FOXD3. MiR-143 inhibits its epigenetic silencer DNMT1 and DNMT2B and also ATG2B and promotes sensitization to radiotherapy. Curcumin also promotes cell cycle arrest by inhibiting B-catenin/cmyc complex via miR-34, sequesters lncRNA-ROR and enhances miR-145 bioavailable, leading to anti-proliferation and invasiveness. Curcumin also inhibits miR-21 and induce cell proliferation suppression by blocking NF-kB pathway and apoptosis via PTEN upregulation
Paper: Targeting androgen receptor signaling with MicroRNAs and Curcumin: a promising therapeutic approach for Prostate Cancer Prevention and intervention. Zeeshan Javed, et al. Cancer Cell Int. 2021;21:77. PMC7836194, F2
Pathway figure: Curcumin mediates miRNA regulation in PC
